Category: Ciliogenesis and planar polarity effector complex subunits
Organism: Homo sapiens
Source: HGNC, mainclass

Members (5):
1. CPLANE1, CPLANE2, FUZ, INTU, WDPCP